(2E,7Z)-tetradecenoyl-CoA (cpd34074) in ModelSEED biochemistry

formula C35H54N7O17P3S, charge -4, mass 969.83; SMILES CCCCCC/C=C\CCC/C=C/C(=O)SCCNC(=O)CCNC(=O)[C@H](O)C(C)(C)COP(=O)([O-])OP(=O)([O-])OC[C@H]1O[C@@H](n2cnc3c(N)ncnc32)[C@H](O)[C@@H]1OP(=O)([O-])[O-]; InChIKey MWKSUVQQMPJTPP-DTPVMWFYSA-J

Synonyms: 14:2-delta2,delta7-CoA; 2-trans,7-cis-tetradecenoyl-CoA

MetaCyc CPD-19161

Formed in:
- ETF-Oxidized + (7Z)-tetradec-7-enoyl-CoA <=> ETF-Reduced + (2E,7Z)-tetradecenoyl-CoA (rxn45559)
- (S)-3-hydroxy-(7Z)-tetradecenoyl-CoA <=> H2O + (2E,7Z)-tetradecenoyl-CoA (rxn45966)